Curated chemical-gene interactions, Comparative Toxicogenomics Database (part 20 of 21)
Organism: Mus musculus

- the compound results in increased positive regulation of membrane permeability, in Colon (PMID 31394344)
- [the compound results in increased positive regulation of membrane permeability] which results in increased abundance of and affects the localization of Endotoxins, in Colon (PMID 31394344)
- [the compound results in increased positive regulation of membrane permeability] which results in increased abundance of and affects the localization of Lactates, in Colon (PMID 31394344)
- [the compound results in increased positive regulation of membrane permeability] which results in increased expression of and affects the localization of HP protein, in Colon (PMID 31394344)
- [Ovalbumin co-treated with the compound] results in increased positive regulation of MHC class II biosynthetic process, in Mediastinum, Lymph Nodes (PMID 29737898)
- the compound results in increased positive regulation of microglia differentiation, in Embryonic Structures, Telencephalon (PMID 29248573)
- the compound results in increased positive regulation of microglia differentiation, in Embryonic Structures, Hypothalamus (PMID 29248573)
- the compound results in increased positive regulation of mitochondrial membrane permeability, in Spermatocytes, Cell Line (PMID 30196065)
- the compound results in increased positive regulation of mitochondrial membrane potential, in Kidney, Kidney Tubules, Collecting, Cell Line, Transformed (PMID 32515636)
- Resveratrol inhibits the reaction [the compound results in increased positive regulation of mitochondrial membrane potential], in Kidney, Kidney Tubules, Collecting, Cell Line, Transformed (PMID 32515636)
- TRPM2 protein promotes the reaction [Resveratrol inhibits the reaction [the compound results in increased positive regulation of mitochondrial membrane potential]], in Kidney, Kidney Tubules, Collecting, Cell Line, Transformed (PMID 32515636)
- the compound results in increased positive regulation of monocyte extravasation, in Heart, Monocytes (PMID 25862758)
- the compound results in decreased positive regulation of multicellular organism growth, in Body Regions (PMID 27641926)
- [Ovalbumin co-treated with the compound] results in increased positive regulation of myeloid dendritic cell antigen processing and presentation, in Mediastinum, Lymph Nodes (PMID 29737898)
- the compound results in increased positive regulation of neuroinflammatory response, in Brain (PMID 34082316)
- the compound results in increased positive regulation of neuronal signal transduction, in Midline Thalamic Nuclei, Neurons (PMID 37392660)
- the compound inhibits the reaction [1-(4-(6-bromobenzo(1,3)dioxol-5-yl)-3a,4,5,9b-tetrahydro-3H-cyclopenta(c)quinolin-8-yl)ethanone inhibits the reaction [Ovalbumin results in increased positive regulation of neutrophil chemotaxis]], in Nasal Mucosa (PMID 35533451)
- the compound promotes the reaction [Ovalbumin results in increased positive regulation of neutrophil chemotaxis], in Nasal Mucosa (PMID 35533451)
- the compound promotes the reaction [Ovalbumin results in increased positive regulation of neutrophil extravasation], in Lung (PMID 29737898)
- the compound inhibits the reaction [[Lipopolysaccharides co-treated with IFNG protein] results in increased positive regulation of nitric oxide biosynthetic process], in Macrophages, Peritoneal, Cells, Cultured (PMID 29718165)
- the compound results in increased positive regulation of nitric oxide biosynthetic process, in RAW 264.7 Cells (PMID 33706241)
- the compound results in increased positive regulation of nitric oxide biosynthetic process, in Pancreas, Islets of Langerhans (PMID 38042274)
- the compound results in increased positive regulation of nitric oxide biosynthetic process, in Liver (PMID 39260547)
- the compound results in increased positive regulation of nitric oxide biosynthetic process, in Blood, Serum (PMID 38369087)
- [the compound results in increased positive regulation of nitric oxide biosynthetic process] which results in increased secretion of Nitric Oxide, in RAW 264.7 Cells (PMID 33706241)
- Centella asiatica extract inhibits the reaction [the compound results in increased positive regulation of nitric oxide biosynthetic process], in Pancreas, Islets of Langerhans (PMID 38042274)
- the compound results in increased positive regulation of organ growth, in Ovary (PMID 30675821, 32488702)
- the compound results in increased positive regulation of organ growth, in Liver (PMID 32540565)
- [diethyl phthalate co-treated with Dibutyl Phthalate co-treated with butylbenzyl phthalate co-treated with diisodecyl phthalate co-treated with bis(2-propylheptyl)phthalate co-treated with the compound co-treated with 3,5,6-trichloro-2-pyridinol co-treated with 3-phenoxybenzoic acid co-treated with Dichlorodiphenyl Dichloroethylene] results in increased positive regulation of organ growth, in Adrenal Glands (PMID 32518293)
- Drugs, Chinese Herbal inhibits the reaction [the compound results in increased positive regulation of organ growth], in Ovary (PMID 32488702)
- the compound results in increased positive regulation of p38MAPK cascade, in Spermatogonia, Cell Line, Transformed (PMID 30015891)
- the compound results in increased positive regulation of prostaglandin biosynthetic process, in RAW 264.7 Cells (PMID 33706241)
- [the compound results in increased positive regulation of prostaglandin biosynthetic process] which results in increased secretion of Dinoprostone, in RAW 264.7 Cells (PMID 33706241)
- the compound results in increased positive regulation of protein export from nucleus, in Hypothalamus, Neurons, Cell Line, Transformed (PMID 27384303)
- [the compound results in increased positive regulation of protein export from nucleus] which affects the localization of TET2 protein, in Hypothalamus, Neurons, Cell Line, Transformed (PMID 27384303)
- the compound results in increased positive regulation of protein kinase B signaling, in Bone Marrow, Macrophages (PMID 23900028)
- the compound results in increased positive regulation of protein kinase B signaling, in Cells, Cultured (PMID 23900028)
- the compound results in increased positive regulation of protein localization to nucleus, in RAW 264.7 Cells (PMID 33706241)
- [the compound results in increased positive regulation of protein localization to nucleus] which affects the localization of NFKB1 protein, in RAW 264.7 Cells (PMID 33706241)
- [the compound results in increased positive regulation of protein localization to nucleus] which affects the localization of RELA protein, in RAW 264.7 Cells (PMID 33706241)
- the compound results in increased positive regulation of protein localization to plasma membrane, in RAW 264.7 Cells (PMID 33706241)
- [the compound results in increased positive regulation of protein localization to plasma membrane] which affects the localization of TLR4 protein, in RAW 264.7 Cells (PMID 33706241)
- 2-(1,3-benzodioxol-5-yl)-N-(5-methyl-4-(1-(2-methylbenzoyl)-2,3-dihydroindol-5-yl)-1,3-thiazol-2-yl)acetamide inhibits the reaction [procyanidin inhibits the reaction [the compound results in increased positive regulation of reactive oxygen species biosynthetic process]], in Testis, Leydig Cells, Cell Line (PMID 39117098)
- Acetylcysteine inhibits the reaction [the compound results in increased positive regulation of reactive oxygen species biosynthetic process], in Liver, Hepatocytes (PMID 39260547)
- the compound results in increased positive regulation of reactive oxygen species biosynthetic process, in Ovary, Cells, Cultured (PMID 26049153)
- the compound results in increased positive regulation of reactive oxygen species biosynthetic process, in Spermatogonia (PMID 36858637)
- the compound results in increased positive regulation of reactive oxygen species biosynthetic process, in Pancreas (PMID 26376105)
- the compound results in increased positive regulation of reactive oxygen species biosynthetic process, in Liver, Hepatocytes (PMID 39260547)
- the compound results in increased positive regulation of reactive oxygen species biosynthetic process, in Pancreas, Islets of Langerhans (PMID 38042274)
- the compound results in increased positive regulation of reactive oxygen species biosynthetic process, in Testis, Leydig Cells, Cell Line (PMID 39117098)
- the compound results in increased positive regulation of reactive oxygen species biosynthetic process, in Kidney, Kidney Tubules, Collecting, Cell Line, Transformed (PMID 32515636)
- procyanidin inhibits the reaction [the compound results in increased positive regulation of reactive oxygen species biosynthetic process], in Testis, Leydig Cells, Cell Line (PMID 39117098)
- Resveratrol inhibits the reaction [the compound results in increased positive regulation of reactive oxygen species biosynthetic process], in Kidney, Kidney Tubules, Collecting, Cell Line, Transformed (PMID 32515636)
- TRPM2 protein promotes the reaction [Resveratrol inhibits the reaction [the compound results in increased positive regulation of reactive oxygen species biosynthetic process]], in Kidney, Kidney Tubules, Collecting, Cell Line, Transformed (PMID 32515636)
- VDAC1 promotes the reaction [the compound results in increased positive regulation of reactive oxygen species biosynthetic process], in Spermatogonia (PMID 36858637)
- [the compound co-treated with Diethylhexyl Phthalate co-treated with Dibutyl Phthalate co-treated with butylbenzyl phthalate co-treated with diethyl phthalate co-treated with di-n-octyl phthalate co-treated with diisodecyl phthalate co-treated with diisononyl phthalate] results in increased positive regulation of response to oxidative stress, in Liver (PMID 35739755)
- the compound results in increased positive regulation of response to oxidative stress, in Liver (PMID 39260547)
- [1-Methyl-3-isobutylxanthine co-treated with the compound co-treated with INS protein] results in increased positive regulation of sequestering of triglyceride, in 3T3-L1 Cells (PMID 26820058)
- the compound results in increased positive regulation of sequestering of triglyceride, in Liver (PMID 27502578)
- the compound results in increased positive regulation of stress-activated MAPK cascade, in Bone Marrow, Macrophages (PMID 23900028)
- the compound results in increased positive regulation of stress-activated MAPK cascade, in Cells, Cultured (PMID 23900028)
- the compound results in increased positive regulation of stress fiber assembly, in Brain, Neural Crest, Cell Line, Tumor (PMID 39527977)
- rhosin inhibits the reaction [the compound results in increased positive regulation of stress fiber assembly], in Brain, Neural Crest, Cell Line, Tumor (PMID 39527977)
- Y 27632 inhibits the reaction [the compound results in increased positive regulation of stress fiber assembly], in Brain, Neural Crest, Cell Line, Tumor (PMID 39527977)
- Acetylcysteine inhibits the reaction [the compound results in increased positive regulation of superoxide anion generation], in Liver, Hepatocytes (PMID 39260547)
- the compound results in increased positive regulation of superoxide anion generation, in Liver, Hepatocytes (PMID 39260547)
- the compound results in increased positive regulation of superoxide dismutase activity, in Liver (PMID 39260547)
- the compound inhibits the reaction [1-(4-(6-bromobenzo(1,3)dioxol-5-yl)-3a,4,5,9b-tetrahydro-3H-cyclopenta(c)quinolin-8-yl)ethanone inhibits the reaction [Ovalbumin results in increased positive regulation of T cell chemotaxis]], in Nasal Mucosa (PMID 35533451)
- the compound promotes the reaction [Ovalbumin results in increased positive regulation of T cell chemotaxis], in Nasal Mucosa (PMID 35533451)
- the compound results in increased positive regulation of T cell chemotaxis, in Islets of Langerhans (PMID 29161229)
- [the compound co-treated with Diethylhexyl Phthalate co-treated with diethyl phthalate co-treated with diisononyl phthalate co-treated with di-n-octyl phthalate co-treated with Dibutyl Phthalate co-treated with butylbenzyl phthalate co-treated with diisodecyl phthalate] results in increased positive regulation of testosterone secretion, in Blood, Serum (PMID 37364641)
- the compound results in decreased positive regulation of testosterone secretion, in Serum (PMID 28393075)
- the compound results in increased positive regulation of T-helper 17 cell differentiation, in Spleen, CD4-Positive T-Lymphocytes (PMID 27693988)
- the compound results in increased positive regulation of tight junction disassembly, in Colon (PMID 34082316)
- the compound results in increased positive regulation of triglyceride biosynthetic process, in Blood, Serum (PMID 39260547)
- the compound affects post-embryonic animal morphogenesis, in Spermatocytes (PMID 22951085)
- the compound results in decreased preantral ovarian follicle growth, in Ovarian Follicle (PMID 33718757)
- the compound results in decreased primary ovarian follicle growth involved in double layer follicle stage, in Ovary (PMID 30675821)
- the compound results in increased progesterone biosynthetic process, in Plasma (PMID 24769007)
- the compound affects progesterone metabolic process, in Serum (PMID 32407858)
- [the compound affects progesterone metabolic process] which results in decreased abundance of Progesterone, in Serum (PMID 32407858)
- the compound results in increased prostaglandin biosynthetic process, in RAW 264.7 Cells (PMID 30609183)
- [the compound results in increased prostaglandin biosynthetic process] which results in increased abundance of Dinoprostone, in RAW 264.7 Cells (PMID 30609183)
- the compound affects prostaglandin metabolic process, in Serum (PMID 38882385)
- [the compound affects prostaglandin metabolic process] which results in decreased abundance of prostaglandin G2, in Serum (PMID 38882385)
- the compound affects protein import into nucleus, in Mammary Glands, Animal, Breast, Cell Line, Tumor (PMID 37414130)
- [the compound affects protein import into nucleus] which results in increased import of GPER1 protein, in Mammary Glands, Animal, Breast, Cell Line, Tumor (PMID 37414130)
- [the compound co-treated with 9-(6-aminopyridin-3-yl)-1-(3-(trifluoromethyl)phenyl)benzo(h)(1,6)naphthyridin-2(1H)-one] results in increased protein lipidation, in Myoblasts, Cell Line (PMID 34186417)
- [the compound co-treated with Chloroquine] results in increased protein lipidation, in Myoblasts, Cell Line (PMID 34186417)
- [the compound co-treated with coenzyme Q10] results in increased protein lipidation, in Myoblasts, Cell Line (PMID 34186417)
- the compound results in increased protein lipidation, in Myoblasts, Cell Line (PMID 34186417)
- the compound results in increased protein oxidation, in Carotid Arteries (PMID 25103225)
- the compound results in increased protein oxidation, in Cerebral Cortex (PMID 31574244)
- KN 93 inhibits the reaction [the compound results in increased protein oxidation], in Carotid Arteries (PMID 25103225)
- Losartan inhibits the reaction [the compound results in increased protein oxidation], in Carotid Arteries (PMID 25103225)
- Losartan promotes the reaction [KN 93 inhibits the reaction [the compound results in increased protein oxidation]], in Carotid Arteries (PMID 25103225)
- the compound affects reactive nitrogen species metabolic process, in Plasma (PMID 33485121)
- the compound affects reactive nitrogen species metabolic process, in Colon (PMID 33485121)
- [the compound affects reactive nitrogen species metabolic process] which results in increased abundance of Reactive Nitrogen Species, in Plasma (PMID 33485121)
- [the compound affects reactive nitrogen species metabolic process] which results in increased abundance of Reactive Nitrogen Species, in Colon (PMID 33485121)
- the compound results in increased reactive nitrogen species metabolic process, in Serum (PMID 31387175)
- the compound results in increased reactive nitrogen species metabolic process, in Colon (PMID 31387175)
- the compound results in increased reactive nitrogen species metabolic process, in Liver (PMID 31387175)
- the compound promotes the reaction [[XRCC6 gene mutant form results in increased susceptibility to potassium bromate] which results in increased reactive oxygen species biosynthetic process], in Embryo, Mammalian, Fibroblasts (PMID 25693136)
- the compound results in increased reactive oxygen species biosynthetic process, in Islets of Langerhans, Cells, Cultured (PMID 26512966)
- the compound results in increased reactive oxygen species biosynthetic process, in Macrophages, Cell Line, Intracellular Space (PMID 31453682)
- the compound results in increased reactive oxygen species biosynthetic process, in Serum (PMID 31387175)
- the compound results in increased reactive oxygen species biosynthetic process, in Colon (PMID 31387175)
- the compound results in increased reactive oxygen species biosynthetic process, in Liver (PMID 31387175)
- 1,2-bis(2-aminophenoxy)ethane N,N,N',N'-tetraacetic acid acetoxymethyl ester inhibits the reaction [the compound results in increased reactive oxygen species metabolic process], in Hippocampus, Cell Line (PMID 18521933)
- Acetylcysteine inhibits the reaction [[the compound affects reactive oxygen species metabolic process] which results in increased abundance of Reactive Oxygen Species], in Colon, Epithelial Cells, Cell Line (PMID 33485121)
- the compound affects reactive oxygen species metabolic process, in Embryo, Mammalian, Fibroblasts, Mitochondria (PMID 34474090)
- the compound affects reactive oxygen species metabolic process, in Myoblasts, Cell Line (PMID 34186417)
- the compound affects reactive oxygen species metabolic process, in Plasma (PMID 33485121)
- the compound affects reactive oxygen species metabolic process, in Colon (PMID 33485121)
- the compound affects reactive oxygen species metabolic process, in Colon, Epithelial Cells, Cell Line (PMID 33485121)
- the compound affects reactive oxygen species metabolic process, in Spermatozoa (PMID 36966614)
- the compound affects reactive oxygen species metabolic process, in Pancreas, Cell Line, Tumor (PMID 36613676)
- the compound affects reactive oxygen species metabolic process, in Colon, Cell Line, Transformed (PMID 36549428)
- [the compound affects reactive oxygen species metabolic process] which results in increased abundance of Reactive Oxygen Species, in Embryo, Mammalian, Fibroblasts, Mitochondria (PMID 34474090)
- [the compound affects reactive oxygen species metabolic process] which results in increased abundance of Reactive Oxygen Species, in Myoblasts, Cell Line (PMID 34186417)
- [the compound affects reactive oxygen species metabolic process] which results in increased abundance of Reactive Oxygen Species, in Plasma (PMID 33485121)
- [the compound affects reactive oxygen species metabolic process] which results in increased abundance of Reactive Oxygen Species, in Colon (PMID 33485121)
- [the compound affects reactive oxygen species metabolic process] which results in increased abundance of Reactive Oxygen Species, in Colon, Epithelial Cells, Cell Line (PMID 33485121)
- [the compound affects reactive oxygen species metabolic process] which results in increased abundance of Reactive Oxygen Species, in Spermatozoa (PMID 36966614)
- [the compound affects reactive oxygen species metabolic process] which results in increased abundance of Reactive Oxygen Species, in Pancreas, Cell Line, Tumor (PMID 36613676)
- [the compound affects reactive oxygen species metabolic process] which results in increased abundance of Reactive Oxygen Species, in Colon, Cell Line, Transformed, Mitochondria (PMID 36549428)
- the compound promotes the reaction [[Dietary Fats affects reactive oxygen species metabolic process] which results in increased abundance of Reactive Oxygen Species], in Liver (PMID 33265944)
- the compound results in decreased reactive oxygen species metabolic process, in Sertoli Cells, Cell Line (PMID 24909818)
- the compound results in increased reactive oxygen species metabolic process, in Sertoli Cells, Cell Line (PMID 24909818)
- the compound results in increased reactive oxygen species metabolic process, in Lymphocytes, Cells, Cultured (PMID 20553123)
- the compound results in increased reactive oxygen species metabolic process, in Hippocampus, Cell Line (PMID 18521933)
- the compound results in increased reactive oxygen species metabolic process, in Ovary (PMID 39322090)
- [the compound results in increased reactive oxygen species metabolic process] which results in increased abundance of Reactive Oxygen Species, in Ovary (PMID 39322090)
- coenzyme Q10 inhibits the reaction [[the compound affects reactive oxygen species metabolic process] which results in increased abundance of Reactive Oxygen Species], in Myoblasts, Cell Line (PMID 34186417)
- Egtazic Acid inhibits the reaction [the compound results in increased reactive oxygen species metabolic process], in Hippocampus, Cell Line (PMID 18521933)
- Flavonoids inhibits the reaction [[the compound affects reactive oxygen species metabolic process] which results in increased abundance of Reactive Oxygen Species], in Spermatozoa (PMID 36966614)
- Melatonin inhibits the reaction [[the compound affects reactive oxygen species metabolic process] which results in increased abundance of Reactive Oxygen Species], in Colon, Cell Line, Transformed, Mitochondria (PMID 36549428)
- Phytochemicals inhibits the reaction [the compound results in increased reactive oxygen species metabolic process], in Lymphocytes, Cells, Cultured (PMID 20553123)
- the compound results in decreased regulation of actin cytoskeleton organization, in Spermatocytes, Cell Line (PMID 38828519)
- RSAD2 protein promotes the reaction [the compound results in decreased regulation of actin cytoskeleton organization], in Spermatocytes, Cell Line (PMID 38828519)
- the compound affects regulation of actin filament organization, in Testis, Spermatogonia, Cells, Cultured, Actin Cytoskeleton (PMID 31750923)
- the compound affects regulation of action potential firing threshold, in Ganglia, Spinal (PMID 31312012)
- the compound affects regulation of behavioral fear response (PMID 24333847)
- the compound results in increased regulation of bile acid metabolic process, in Feces (PMID 37211107)
- the compound results in decreased regulation of cation channel activity, in Spermatozoa (PMID 27125968)
- the compound results in increased regulation of cell cycle, in Testis, Spermatogonia, Cells, Cultured (PMID 31750923)
- the compound affects regulation of cell population proliferation, in Spermatocytes, Cell Line (PMID 30196065)
- the compound affects regulation of cell population proliferation, in Testis, Leydig Cells, Cell Line, Transformed (PMID 37084542)
- the compound results in increased regulation of cholesterol metabolic process, in Liver, Blood, Serum (PMID 37211107)
- the compound affects regulation of DNA biosynthetic process, in Testis, Spermatogonia, Cells, Cultured (PMID 31750923)
- the compound affects regulation of DNA methylation, in Spermatogonia, Stem Cells (PMID 25853433)
- the compound affects regulation of DNA-templated transcription, in Spermatogonia, Stem Cells (PMID 25853433)
- the compound affects regulation of gene expression by genomic imprinting, in Brain (PMID 29165653)
- [the compound co-treated with Diethylhexyl Phthalate co-treated with Dibutyl Phthalate co-treated with butylbenzyl phthalate co-treated with diethyl phthalate co-treated with di-n-octyl phthalate co-treated with diisodecyl phthalate co-treated with diisononyl phthalate] affects regulation of glucose metabolic process, in Blood, Serum (PMID 35739755)
- [the compound co-treated with Diethylhexyl Phthalate co-treated with diethyl phthalate co-treated with diisononyl phthalate co-treated with di-n-octyl phthalate co-treated with Dibutyl Phthalate co-treated with butylbenzyl phthalate co-treated with diisodecyl phthalate] affects regulation of glucose metabolic process, in Blood, Serum (PMID 37364641)
- the compound affects regulation of heart rate, in Heart (PMID 32144343)
- the compound affects regulation of male gonad development, in Testis (PMID 29741722)
- the compound affects regulation of mitochondrial membrane potential, in Sertoli Cells, Cell Line (PMID 24905940, 24909818)
- the compound affects regulation of mitochondrial membrane potential, in Islets of Langerhans, Cells, Cultured (PMID 26512966)
- the compound affects regulation of mitochondrial membrane potential, in Myoblasts, Cell Line, Mitochondria (PMID 34186417)
- the compound affects regulation of mitochondrial membrane potential, in Ovarian Follicle, Cells, Cultured, Mitochondria (PMID 33509759)
- the compound affects regulation of mitochondrial membrane potential, in Spermatozoa, Mitochondria (PMID 36966614)
- the compound affects regulation of mitochondrial membrane potential, in Colon, Cell Line, Transformed, Mitochondria (PMID 36549428)
- the compound affects regulation of mitochondrial membrane potential, in Microglia, Cell Line, Mitochondria (PMID 37394128)
- coenzyme Q10 inhibits the reaction [the compound affects regulation of mitochondrial membrane potential], in Myoblasts, Cell Line, Mitochondria (PMID 34186417)
- Flavonoids inhibits the reaction [the compound affects regulation of mitochondrial membrane potential], in Spermatozoa, Mitochondria (PMID 36966614)
- KN 62 inhibits the reaction [the compound affects regulation of mitochondrial membrane potential], in Sertoli Cells, Cell Line (PMID 24905940)
- Oleic Acid inhibits the reaction [[Palmitates co-treated with the compound] affects regulation of mitochondrial membrane potential], in Embryo, Mammalian, Fibroblasts, Cells, Cultured, Mitochondria (PMID 32976987)
- [Palmitates co-treated with the compound] affects regulation of mitochondrial membrane potential, in Embryo, Mammalian, Fibroblasts, Cells, Cultured, Mitochondria (PMID 32976987)
- W 7 inhibits the reaction [the compound affects regulation of mitochondrial membrane potential], in Sertoli Cells, Cell Line (PMID 24905940)
- the compound affects regulation of neurogenesis, in Fetus, Hypothalamus, Neurons (PMID 34049886)
- the compound affects regulation of neurogenesis, in Fetus, Suprachiasmatic Nucleus, Neurons (PMID 34049886)
- [4-(6-bromo-1,3-benzodioxol-5-yl)-3a,4,5,9b-3H-cyclopenta(c)quinoline co-treated with Fulvestrant] affects the reaction [the compound affects regulation of neuronal signal transduction], in Embryo, Mammalian, Nose, Neurons, Cells, Cultured (PMID 26934298)
- the compound affects regulation of neuronal signal transduction, in Embryo, Mammalian, Nose, Neurons, Cells, Cultured (PMID 26934298)
- the compound promotes the reaction [Estradiol affects regulation of neuronal signal transduction], in Embryo, Mammalian, Nose, Neurons, Cells, Cultured (PMID 26934298)
- the compound affects regulation of nucleus organization, in Testis, Spermatogonia, Cells, Cultured, Cell Nucleus (PMID 31750923)
- the compound affects regulation of oocyte maturation, in Ovarian Follicle, Oocytes (PMID 29458137)
- the compound results in decreased regulation of plasma lipoprotein particle levels, in Serum (PMID 27502578)
- the compound affects regulation of primary metabolic process, in Serum (PMID 30208560)
- [the compound affects regulation of primary metabolic process] which results in decreased abundance of Alanine, in Serum (PMID 30208560)
- [the compound affects regulation of primary metabolic process] which results in decreased abundance of Amino Acids, in Serum (PMID 30208560)
- [the compound affects regulation of primary metabolic process] which results in decreased abundance of Choline, in Serum (PMID 30208560)
- [the compound affects regulation of primary metabolic process] which results in decreased abundance of Citric Acid, in Serum (PMID 30208560)
- [the compound affects regulation of primary metabolic process] which results in decreased abundance of Creatine, in Serum (PMID 30208560)
- [the compound affects regulation of primary metabolic process] which results in decreased abundance of fumaric acid, in Serum (PMID 30208560)
- [the compound affects regulation of primary metabolic process] which results in decreased abundance of Lactic Acid, in Serum (PMID 30208560)
- [the compound affects regulation of primary metabolic process] which results in increased abundance of Lipids, in Serum (PMID 30208560)
- [the compound co-treated with sodium arsenite] affects regulation of primary metabolic process, in Serum (PMID 30208560)
- [[the compound co-treated with sodium arsenite] affects regulation of primary metabolic process] which affects the abundance of Amino Acids, in Serum (PMID 30208560)
- [[the compound co-treated with sodium arsenite] affects regulation of primary metabolic process] which results in decreased abundance of Choline, in Serum (PMID 30208560)
- [[the compound co-treated with sodium arsenite] affects regulation of primary metabolic process] which results in decreased abundance of Citric Acid, in Serum (PMID 30208560)
- [[the compound co-treated with sodium arsenite] affects regulation of primary metabolic process] which results in decreased abundance of fumaric acid, in Serum (PMID 30208560)
- [[the compound co-treated with sodium arsenite] affects regulation of primary metabolic process] which results in decreased abundance of Pyruvic Acid, in Serum (PMID 30208560)
- [[the compound co-treated with sodium arsenite] affects regulation of primary metabolic process] which results in decreased abundance of Succinic Acid, in Serum (PMID 30208560)
- [[the compound co-treated with sodium arsenite] affects regulation of primary metabolic process] which results in increased abundance of Glucose, in Serum (PMID 30208560)

Compound: bisphenol A (MeSH C006780)
